Type: synthetic organic

Targets:
1. M1 receptor [CHRM1] (allosteric modulator, positive; pKd 5.7; human; PMID 10860942)
2. M2 receptor [CHRM2] (allosteric modulator, positive; pKd 5.7; human; PMID 10860942)

Ligand: KT 5823